# FtsBL complex
Organism: Escherichia coli K-12
Complex Portal accession: CPX-3299
Also called: FtsB-FtsL complex
Assembly: Heterotetramer

Hypothesized to be structural proteins that contribute to the stabilization of the Z-ring. May be a multi-valent tethering structural element of the divisome.

Properties: The transmembrane helices appear to be a major contributor to the stability of the ftsB-ftsL complex. ftsB and ftsL form a 1:1 higher-order oligomeric complex, possibly a tetramer.

Gene Ontology: divisome complex (GO:1990586); FtsBL complex (GO:1990588); FtsZ-dependent cytokinesis (GO:0043093)

Components:
- ftsB (Cell division protein FtsB, UniProt P0A6S5), 2 copies
- ftsL (Cell division protein FtsL, UniProt P0AEN4), 2 copies

Evidence: physical interaction evidence used in manual assertion (ECO:0000353); intact:EBI-6446460
References: PMID 22888013